MNXR178972: TRANS-RXNAVI-26732.ce.brachyexp.CPD-3781_CPD-3781

Reaction: H(+) [side 1] + ADP [side 1] + beta-cyclodextrin [side 1] + phosphate [side 1] = ATP [side 1] + beta-cyclodextrin [side 2] + H2O [side 1]
Mass and charge balanced. Transport between compartments.
Compounds:
- H(+) (MNXM1; mnx:PROTON), H, charge 1, SMILES [H+]
- ADP (MNXM40333; chebi:456216), C10H12N5O10P2, charge -3, SMILES NC1=NC=NC2=C1N=CN2[C@@H]1O[C@H](COP(=O)([O-])OP(=O)([O-])[O-])[C@@H](O)[C@H]1O
- beta-cyclodextrin (MNXM729519; chebi:495055), C42H70O35, charge 0, SMILES OC[C@H]1O[C@@H]2O[C@H]3[C@H](O)[C@@H](O)[C@@H](O[C@H]4[C@H](O)[C@@H](O)[C@@H](O[C@H]5[C@H](O)[C@@H](O)[C@@H](O[C@H]6[C@H](O)[C@@H](O)[C@@H](O[C@H]7[C@H](O)[C@@H](O)[C@@H](O[C@H]8[C@H](O)[C@@H](O)[C@@H](O[C@H]1[C@H](O)[C@H]2O)O[C@@H]8CO)O[C@@H]7CO)O[C@@H]6CO)O[C@@H]5CO)O[C@@H]4CO)O[C@@H]3CO
- phosphate (MNXM9; chebi:43474), HO4P, charge -2, SMILES [H]OP(=O)([O-])[O-]
- ATP (MNXM3; chebi:30616), C10H12N5O13P3, charge -4, SMILES NC1=NC=NC2=C1N=CN2[C@@H]1O[C@H](COP(=O)([O-])OP(=O)([O-])OP(=O)([O-])[O-])[C@@H](O)[C@H]1O
- H2O (WATER; mnx:WATER), H2O, charge 0, SMILES [H]O[H]

The same reaction in each source database:
- ModelSEED rxn29752 (TRANS-RXNAVI-26732.ce.brachyexp.CPD-3781_CPD-3781): H2O [inside] + ATP [inside] + Betadex [outside] = ADP [inside] + Phosphate [inside] + H+ [inside] + Betadex [inside]
